Unassigned in Escherichia coli str. K-12 substr. MG1655
Subsystem of Ecoli-GEM, a genome-scale metabolic model of Escherichia coli str. K-12 substr. MG1655. It holds 26 reactions and 36 genes.

reaction | equation | compartment | EC | gene rule | PMID
Aconitate isomerase (spontaneous) | Trans-Aconitate <-> Cis-Aconitate | cytosol | 5.3.3.7 | none (spontaneous) | -
Trans-aconitate methyltransferase | Trans-Aconitate + S-Adenosyl-L-methionine -> E-3-carboxy-2-pentenedioate 6-methyl ester + S-Adenosyl-L-homocysteine | cytosol | 2.1.1.144 | tam | -
Apolipoprotein N-acyltransferase (phosphatidylethanolamine, periplasm) | Applipoprotein + Phosphatidylethanolamine (dihexadecanoyl, n-C16:0) -> 2-Acyl-sn-glycero-3-phosphoethanolamine (n-C16:0) + Lipoprotein | periplasm | - | lpp and lnt | -
Apolipoprotein N-acyltransferase (phosphatidylglycerol, periplasm) | Applipoprotein + Phosphatidylglycerol (dihexadecanoyl, n-C16:0) -> 2-Acyl-sn-glycero-3-phosphoglycerol (n-C16:0) + Lipoprotein | periplasm | - | lpp and lnt | -
Catalase | 2 Hydrogen peroxide -> 2 H2O + O2 | cytosol | 1.11.1.21, 1.11.1.6 | katE or katG | -
Choline dehydrogenase | Choline + NAD+ -> Betaine aldehyde + H+ + NADH | cytosol | 1.1.1.1 | betA | -
Betaine-aldehyde dehydrogenase | Betaine aldehyde + H2O + NAD+ -> Glycine betaine + 2 H+ + NADH | cytosol | 1.2.1.8 | betB | -
Betaine-aldehyde dehydrogenase | Betaine aldehyde + H2O + NADP+ -> Glycine betaine + 2 H+ + NADPH | cytosol | 1.2.1.8 | betB | -
Cyanide sulfurtransferase | Hydrogen cyanide + Thiosulfate -> H+ + Sulfite + Thiocyanate | cytosol | 2.8.1.1 | glpE or ygaP or sseA | -
DsbA protein reoxidation reaction (aerobic) | Periplasmic protein disulfide isomerase I (reduced) [periplasm] + Ubiquinone-8 [cytosol] -> Periplasmic protein disulfide isomerase I (oxidized) [periplasm] + Ubiquinol-8 [cytosol] | several | - | dsbB and dsbA | -
DsbA protein reoxidation reaction (anaerobic) | Periplasmic protein disulfide isomerase I (reduced) [periplasm] + Menaquinone 8 [cytosol] -> Periplasmic protein disulfide isomerase I (oxidized) [periplasm] + Menaquinol 8 [cytosol] | several | - | dsbB and dsbA | -
DsbC:glutathione thiotransferase | Protein disulfide isomerase II (oxidized) + 2 Reduced glutathione -> Protein disulfide isomerase II (reduced) + Oxidized glutathione | periplasm | - | dsbC | -
DsbD reductase | Fused thiol:disulfide interchange protein (oxidized) + Reduced thioredoxin -> Fused thiol:disulfide interchange protein (reduced) + Oxidized thioredoxin | cytosol | - | (trxC and dsbD) or (trxA and dsbD) | -
DsbG:glutathione thiotransferase | Periplasmic disulfide isomerase/thiol-disulphide oxidase (oxidized) + 2 Reduced glutathione -> Periplasmic disulfide isomerase/thiol-disulphide oxidase (reduced) + Oxidized glutathione | periplasm | - | dsbG | -
Flavodoxin reductase (NADPH) | 2 Flavodoxin semi oxidized + NADPH -> 2 Flavodoxin reduced + H+ + NADP+ | cytosol | - | (fpr and fldB) or (fpr and fldA) | -
Glutaredoxin reductase | Glutaredoxin (oxidized) + 2 Reduced glutathione -> Glutaredoxin (reduced) + Oxidized glutathione | cytosol | 1.8.4.2 | grxB or grxC or grxD or grxA | -
Glutathione peridoxase | 2 Reduced glutathione + Hydrogen peroxide -> Oxidized glutathione + 2 H2O | cytosol | 1.11.1.9 | btuE | -
HCO3 equilibration reaction | CO2 + H2O <-> H+ + Bicarbonate | cytosol | 4.2.1.1 | can or cynT | -
NADH peroxidase | Hydrogen peroxide + H+ + NADH -> 2 H2O + NAD+ | cytosol | 1.11.1.1 | ahpF and ahpC | -
Phosphonate hydrogenase (periplasm) | H2O + Phosphonate -> Hydrogen + Phosphate | periplasm | - | phoA | -
Selenophosphate synthase | ATP + H2O + Selenide -> AMP + Phosphate + Selenophosphate | cytosol | 2.7.9.3 | selD | -
Superoxide dismutase | 2 H+ + 2 Superoxide anion -> Hydrogen peroxide + O2 | cytosol | 1.15.1.1 | sodA or sodB | -
Superoxide dismutase | 2 H+ + 2 Superoxide anion -> Hydrogen peroxide + O2 | periplasm | 1.15.1.1 | sodC | -
Tellurite methyltransferase | S-Adenosyl-L-methionine + Tellurite -> S-Adenosyl-L-homocysteine + Methanetelluronate | cytosol | - | tehB | -
Hydrogen peroxide reductase (thioredoxin) | Hydrogen peroxide + Reduced thioredoxin -> 2 H2O + Oxidized thioredoxin | cytosol | 1.11.1.15, 1.11.1.16 | (trxA and bcp) or btuE or (trxC and bcp) | -
Uricase | 2 H2O + O2 + Urate -> Allantoin + CO2 + Hydrogen peroxide | cytosol | 1.7.3.3 | - | -